Caption: The activation of PLC (phospholipase C) in response to GPCR agonists (G protein-coupled receptors) induces the cleavage of PI(4,5)P2, generating DG (diacylglycerol) and IP3 (inositol 1,4,5-trisphosphate), which leads to the release of Ca2+ from intracellular stores and the activation of PKC (protein kinase C), respectively. The drop in the total PIPn pool caused by PI(4,5)P2 hydrolysis is compensated by the activation of PI synthesis. It has been proposed that this PI re-synthesis involves a closed ‘PI cycle’ (red arrows), where the DG generated by the hydrolysis of PI(4,5)P2 is selectively recycled back into PI to maintain the total PIPn pool. This process involves the transport of the generated DG and/or PA from the PM (plasma membrane) to the ER (endoplasmic reticulum), where it can be utilized by PI synthesis enzymes CDS and PIS. This cycle could be spatially confined to PM-ER contact sites, where LTPs (lipid transfer proteins) transport the lipid intermediates between membranes (dotted lines). The C38:4 backbone could facilitate the PI cycle by providing molecular identity with the DG and PA molecules, preventing their consumption by other biosynthetic pathways as well as the utilization of intermediates from other origins, such as PA generated from PC via PLD (phospholipase D).
Paper: How is the acyl chain composition of phosphoinositides created and does it matter?. David Barneda, et al. Biochem Soc Trans. 2019 Oct 31;47(5):1291-1305. PMC6824679, Figure 3
Pathway figure: Signal PLC transduction pathway is coupled to PI re-synthesis to maintain the PIPn pool
